Methylene Blue
Mus musculus, Comparative Toxicogenomics Database, MeSH D008751

Methylene Blue results in increased expression of mRNA:
- Gclc, Hmox1, Nqo1 (PMID 24556215)

Methylene Blue results in increased activity of protein:
- Slc2a1 (PMID 19686715)

Interactions in context:
- Methylene Blue inhibits the reaction [Sodium Cyanide results in increased phosphorylation of ATP1A2 protein] (PMID 31173149)
- Methylene Blue inhibits the reaction [Sodium Cyanide results in increased phosphorylation of CACNA1C protein] (PMID 31173149)
- [Methylene Blue co-treated with MAPT protein mutant form] results in increased expression of GCLC mRNA (PMID 24556215)
- NFE2L2 gene mutant form inhibits the reaction [Methylene Blue results in increased expression of GCLC mRNA] (PMID 24556215)
- [Methylene Blue co-treated with MAPT protein mutant form] results in increased expression of GCLM mRNA (PMID 24556215)
- Methylene Blue inhibits the reaction [MAPT protein mutant form results in increased expression of GFAP mRNA] (PMID 24556215)
- Methylene Blue inhibits the reaction [MAPT protein mutant form results in increased expression of GFAP protein] (PMID 24556215)
- [Methylene Blue co-treated with MAPT protein mutant form] results in increased expression of GLRX mRNA (PMID 24556215)
- [Methylene Blue co-treated with MAPT protein mutant form] results in increased expression of GLRX2 mRNA (PMID 24556215)
- [Methylene Blue co-treated with MAPT protein mutant form] results in increased expression of HMOX1 mRNA (PMID 24556215)
- NFE2L2 gene mutant form inhibits the reaction [Methylene Blue results in increased expression of HMOX1 mRNA] (PMID 24556215)
- Methylene Blue affects the reaction [MAPT protein mutant form affects the expression of TXNRD1 mRNA] (PMID 24556215)
- Methylene Blue affects the reaction [MAPT protein mutant form results in increased expression of TXN mRNA] (PMID 24556215)
- [Methylene Blue co-treated with MAPT protein mutant form] affects the localization of NFE2L2 protein (PMID 24556215)
- [Methylene Blue co-treated with MAPT protein mutant form] results in increased expression of NFE2L2 mRNA (PMID 24556215)
- Methylene Blue co-treated with [MAPT protein mutant form results in increased expression of NOS2 mRNA] (PMID 24556215)
- [Methylene Blue co-treated with MAPT protein mutant form] results in increased expression of NQO1 mRNA (PMID 24556215)
- [Methylene Blue co-treated with MAPT protein mutant form] results in increased expression of PRDX6 mRNA (PMID 24556215)
- [Methylene Blue co-treated with MAPT protein mutant form] results in increased expression of TXN2 mRNA (PMID 24556215)
- [Methylene Blue co-treated with MAPT protein mutant form] results in increased expression of TXNRD2 mRNA (PMID 24556215)
- NFE2L2 gene mutant form inhibits the reaction [Methylene Blue results in increased expression of NQO1 mRNA] (PMID 24556215)
- Methylene Blue inhibits the reaction [Sodium Cyanide results in increased activity of and affects the localization of PRKCE protein] (PMID 31173149)
- oxophenylarsine inhibits the reaction [Methylene Blue results in increased activity of SLC2A1 protein] (PMID 19686715)

Effects on cell and tissue processes:
- Methylene Blue results in decreased behavioral response to acetic acid induced pain, in Abdomen (PMID 29555329)
- [Plant Extracts co-treated with Methylene Blue] results in decreased behavioral response to acetic acid induced pain, in Abdomen (PMID 29555329)
- Methylene Blue inhibits the reaction [Sodium Cyanide results in increased negative regulation of calcium ion transmembrane transport via high voltage-gated calcium channel], in Myocytes, Cardiac (PMID 31173149)
- Methylene Blue inhibits the reaction [Sodium Cyanide results in increased negative regulation of P-type sodium:potassium-exchanging transporter activity], in Myocytes, Cardiac (PMID 31173149)
- Methylene Blue inhibits the reaction [[sodium bisulfide results in increased abundance of Hydrogen Sulfide] which affects regulation of mitochondrial membrane potential], in Myocytes, Cardiac, Mitochondria (PMID 30590764)
- Methylene Blue inhibits the reaction [[sodium bisulfide results in increased abundance of Hydrogen Sulfide] which results in increased superoxide anion generation], in Myocytes, Cardiac, Mitochondria (PMID 30590764)
